Carbamazepine
Oryzias latipes, Comparative Toxicogenomics Database, MeSH D002220

Effects on cell and tissue processes:
- [Carbamazepine affects the susceptibility to Testosterone] which results in increased negative regulation of intracellular estrogen receptor signaling pathway, in Tissues (PMID 28728110)
